Glutamate metabolism in an unnamed organism
Subsystem of Thomas2014 - The effect of aspirin resistance on platelet metabolism (constraint-based modelling) (BioModels MODEL1401290000), a genome-scale metabolic model of an unnamed organism. It holds 10 reactions and 12 genes.

1. L-alanine transaminase, EC 2.6.1.2
   2-Oxoglutarate cytosol + L-Alanine cytosol <=> Pyruvate cytosol + L-Glutamate cytosol  (cytosol)
   Genes: 84706 or 2875

2. glutamine synthetase, EC 6.3.1.2
   ATP cytosol + Ammonium cytosol + L-Glutamate cytosol => ADP cytosol + Phosphate cytosol + H+ cytosol + L-Glutamine cytosol  (cytosol)
   Genes: 2752

3. Glutamate Decarboxylase, EC 4.1.1.15
   L-Glutamate cytosol + H+ cytosol => 4-Aminobutanoate cytosol + CO2 cytosol  (cytosol)
   Genes: 2571 or 2572

4. glutathione oxidoreductase
   H+ cytosol + Nicotinamide adenine dinucleotide phosphate - reduced cytosol + Oxidized glutathione cytosol => Nicotinamide adenine dinucleotide phosphate cytosol + 2 Reduced glutathione cytosol  (cytosol)
   Genes: 2936

5. glutaminase (mitochondrial), EC 1.4.1.13, 1.4.7.1, 3.5.1.2
   H2O mitochondria + L-Glutamine mitochondria => Ammonium mitochondria + L-Glutamate mitochondria  (mitochondrion)
   Genes: 2744 or 27165

6. 4-aminobutyrate transaminase, reversible (mitochondrial), EC 2.6.1.19
   4-Aminobutanoate mitochondria + 2-Oxoglutarate mitochondria <=> L-Glutamate mitochondria + Succinic semialdehyde mitochondria  (mitochondrion)
   Genes: 18

7. glutamate dehydrogenase (NAD) (mitochondrial)
   H2O mitochondria + Nicotinamide adenine dinucleotide mitochondria + L-Glutamate mitochondria <=> H+ mitochondria + Ammonium mitochondria + 2-Oxoglutarate mitochondria + Nicotinamide adenine dinucleotide - reduced mitochondria  (mitochondrion)
   Genes: 2746

8. glutathione oxidoreductase, EC 1.8.1.7
   H+ mitochondria + Nicotinamide adenine dinucleotide phosphate - reduced mitochondria + Oxidized glutathione mitochondria => Nicotinamide adenine dinucleotide phosphate mitochondria + 2 Reduced glutathione mitochondria  (mitochondrion)
   Genes: 2936

9. carbamoyl-phosphate synthase (ammonia) (mitochondria, EC 6.3.4.16, 6.3.5.5
   2 ATP mitochondria + Ammonium mitochondria + Bicarbonate mitochondria => 2 H+ mitochondria + Carbamoyl phosphate mitochondria + Phosphate mitochondria + 2 ADP mitochondria  (mitochondrion)
   Genes: 1373

10. succinate-semialdehyde dehydrogenase (NAD) reversible (mitochondrial), EC 1.2.1.16, 1.2.1.24
   H2O mitochondria + Nicotinamide adenine dinucleotide mitochondria + Succinic semialdehyde mitochondria => Nicotinamide adenine dinucleotide - reduced mitochondria + Succinate mitochondria + 2 H+ mitochondria  (mitochondrion)
   Genes: 7915

Genes: 18, 84706, 2875, 1373, 2752, 2571, 2572, 2746, 2744, 27165, 2936, 7915